Curated chemical-gene interactions, Comparative Toxicogenomics Database
Organism: Sus scrofa

Interactions in context:
- the compound inhibits the reaction [Resveratrol inhibits the reaction [Lipopolysaccharides results in decreased expression of SIRT1 protein]] (PMID 36549457)

Effects on cell and tissue processes:
- the compound inhibits the reaction [Resveratrol inhibits the reaction [Lipopolysaccharides affects establishment of meiotic spindle localization]], in Oocytes (PMID 36549457)
- the compound inhibits the reaction [Resveratrol inhibits the reaction [Lipopolysaccharides affects homologous chromosome orientation involved in meiotic metaphase I plate congression]], in Oocytes (PMID 36549457)
- the compound inhibits the reaction [Resveratrol inhibits the reaction [Lipopolysaccharides results in decreased mitochondrion organization]], in Oocytes, Mitochondria (PMID 36549457)
- the compound inhibits the reaction [Resveratrol inhibits the reaction [[Lipopolysaccharides affects reactive oxygen species metabolic process] which results in increased abundance of Reactive Oxygen Species]], in Oocytes (PMID 36549457)

Compound: 6-chloro-2,3,4,9-tetrahydro-1H-carbazole-1-carboxamide (MeSH C550547)
